EC 2.3.1.20: diacylglycerol O-acyltransferase (BRENDA) (part 5 of 10)
Reaction: acyl-CoA + 1,2-diacyl-sn-glycerol = CoA + triacylglycerol

Greer, M.S.; Truksa, M.; Deng, W.; Lung, S.C.; Chen, G.; Weselake, R.J. Engineering increased triacylglycerol accumulation in Saccharomyces cerevisiae using a modified type 1 plant diacylglycerol acyltransferase (2015), Appl. Microbiol. Biotechnol., 99, 2243-2253.
Organisms: Brassica napus
Protein: DGAT1.a (K9LL63) (line DH12075)
Natural substrates and products: oleoyl-CoA + 1,2-dioleoyl-sn-glycerol -> CoA + trioleoylglycerol
Cloning: expressed in Saccharomyces cerevisiae strain H1246
Names used: DGAT; diacylglycerol acyltransferase; Gat1

Li, C.; Li, L.; Lian, J.; Watts, R.; Nelson, R.; Goodwin, B.; Lehner, R. Roles of acyl-CoA:diacylglycerol acyltransferases 1 and 2 in triacylglycerol synthesis and secretion in primary hepatocytes (2015), Arterioscler. Thromb. Vasc. Biol., 35, 1080-1091.
Organisms: Mus musculus
Natural substrates and products: acyl-CoA + 1,2-diacyl-sn-glycerol -> CoA + triacylglycerol (isoforms DGAT1 and DGAT2 Can compensate for each other to synthesize triacylglycerol)
Substrates and products: acetyl-CoA + 1,2-diacetyl-sn-glycerol -> CoA + triacetylglycerol; oleoyl-CoA + 1,2-dioleoyl-sn-glycerol -> CoA + trioleoylglycerol
Inhibitors (-): phosphatidylcholine; phosphatidylethanolamine; phosphatidylinositol; phosphatidylserine
Function: malfunction (Isoform DGAT1 inactivation promotes large lipid droplet formation. Inhibition of isoform DGAT2 augments fatty acid oxidation, whereas inhibition of DGAT1 increases triacylglycerol secretion. Triacylglycerol secretion is significantly reduced on DGAT2 inhibition without altering extracellular apolipoprotein B levels); metabolism (the triacylglycerol pool generated by DGAT1 is preferentially used for supplying substrates for oxidation, whereas DGAt2-derived triacylglycerol is more favored for secretion)
Source tissue: hepatocyte
Names used: acyl-CoA:diacylglycerol acyltransferase 1; acyl-CoA:diacylglycerol acyltransferase 2; DGAT1; DGAT2

McFie, P.J.; Jin, Y.; Banman, S.L.; Beauchamp, E.; Berthiaume, L.G.; Stone, S.J. Characterization of the interaction of diacylglycerol acyltransferase-2 with the endoplasmic reticulum and lipid droplets (2014), Biochim. Biophys. Acta, 1841, 1318-1328.
Organisms: Mus musculus
Natural substrates and products: acyl-CoA + 1,2-diacyl-sn-glycerol -> CoA + triacylglycerol
Substrates and products: N-[(7-nitro-2-1,3-benzoxadiazol-4-yl)]aminopalmitoyl-CoA + 1,2-dipalmitoyl-sn-glycerol -> CoA + 3-[N-[(7-nitro-2-1,3-benzoxadiazol-4-yl)]-16-aminopalmitoyl]-1,2-dioleoyl-sn-glycerol
Localisation: endoplasmic reticulum membrane; lipid droplet
Cloning: expressed in HEK-293T cells and COS-7 cells
Names used: acyl CoA:diacylglycerol acyltransferase-2; DGAT2; diacylglycerol acyltransferase-2

Kim, M.O.; Lee, S.; Choi, K.; Lee, S.; Kim, H.; Kang, H.; Choi, M.; Kwon, E.B.; Kang, M.J.; Kim, S.; Lee, H.J.; Lee, H.S.; Kwak, Y.S.; Cho, S. Discovery of a novel class of diacylglycerol acyltransferase 2 inhibitors with a 1H-pyrrolo[2,3-b]pyridine core (2014), Biol. Pharm. Bull., 37, 1655-1660.
Organisms: Homo sapiens
Substrates and products: oleoyl-CoA + 1,2-dioleoyl-sn-glycerol -> CoA + trioleoylglycerol
Inhibitors (-): JNJ-DGAT2-A; JNJ-DGAT2-B; methyl 1-benzyl-3-[(furan-3-carbonyl)amino]-5-[(2-methylbutyl)amino]-1H-pyrrolo[2,3-b]pyridine-2-carboxylate; methyl 1-benzyl-3-[(furan-3-carbonyl)amino]-5-[[(thiophen-3-yl)methyl]amino]-1H-pyrrolo[2,3-b]pyridine-2-carboxylate; methyl 3-benzamido-1-[(furan-2-yl)methyl]-5-[(2-methylbutyl)amino]-1H-pyrrolo[2,3-b]pyridine-2-carboxylate; methyl 3-[(furan-2-carbonyl)amino]-1-(3-methylbutyl)-5-[(pentan-3-yl)amino]-1H-pyrrolo[2,3-b]pyridine-2-carboxylate; methyl 3-[(furan-3-carbonyl)amino]-1-(2-methylpropyl)-5-[(pentan-3-yl)amino]-1H-pyrrolo[2,3-b]pyridine-2-carboxylate; methyl 5-[(2,3-dihydro-1H-inden-2-yl)amino]-3-[(furan-3-carbonyl)amino]-1-(2-methylpropyl)-1H-pyrrolo[2,3-b]pyridine-2-carboxylate; methyl 5-[[(4-acetamidophenyl)methyl]amino]-1-benzyl-3-[(furan-3-carbonyl)amino]-1H-pyrrolo[2,3-b]pyridine-2-carboxylate; methyl 5-[[(furan-3-yl)methyl]amino]-1-(2-methylpropyl)-3-(2-phenylacetamido)-1H-pyrrolo[2,3-b]pyridine-2-carboxylate
IC50: 0.0059 mM for methyl 1-benzyl-3-[(furan-3-carbonyl)amino]-5-[(2-methylbutyl)amino]-1H-pyrrolo[2,3-b]pyridine-2-carboxylate (at pH 7.4 and 37°C); 0.0072 mM for methyl 5-[(2,3-dihydro-1H-inden-2-yl)amino]-3-[(furan-3-carbonyl)amino]-1-(2-methylpropyl)-1H-pyrrolo[2,3-b]pyridine-2-carboxylate (at pH 7.4 and 37°C); 0.0074 mM for methyl 3-benzamido-1-[(furan-2-yl)methyl]-5-[(2-methylbutyl)amino]-1H-pyrrolo[2,3-b]pyridine-2-carboxylate (at pH 7.4 and 37°C); 0.0082 mM for methyl 1-benzyl-3-[(furan-3-carbonyl)amino]-5-[[(thiophen-3-yl)methyl]amino]-1H-pyrrolo[2,3-b]pyridine-2-carboxylate (at pH 7.4 and 37°C); 0.0088 mM for methyl 3-[(furan-3-carbonyl)amino]-1-(2-methylpropyl)-5-[(pentan-3-yl)amino]-1H-pyrrolo[2,3-b]pyridine-2-carboxylate (at pH 7.4 and 37°C); 0.0091 mM for methyl 3-[(furan-2-carbonyl)amino]-1-(3-methylbutyl)-5-[(pentan-3-yl)amino]-1H-pyrrolo[2,3-b]pyridine-2-carboxylate (at pH 7.4 and 37°C); 0.0192 mM for methyl 5-[[(furan-3-yl)methyl]amino]-1-(2-methylpropyl)-3-(2-phenylacetamido)-1H-pyrrolo[2,3-b]pyridine-2-carboxylate (at pH 7.4 and 37°C); 0.0295 mM for methyl 5-[[(4-acetamidophenyl)methyl]amino]-1-benzyl-3-[(furan-3-carbonyl)amino]-1H-pyrrolo[2,3-b]pyridine-2-carboxylate (at pH 7.4 and 37°C)
Source tissue: Hep-G2 cell
Names used: DGAT2; diacylglycerol acyltransferase 2

Nakajima, K.; April, M.; Brewer, J.T.; Daniels, T.; Forster, C.J.; Gilmore, T.A.; Jain, M.; Kanter, A.; Kwak, Y.; Li, J.; McQuire, L.; Serrano-Wu, M.H.; Streeper, R.; Szklennik, P.; Thompson, J.; Wang, B. Discovery of diamide compounds as diacylglycerol acyltransferase 1 (DGAT1) inhibitors (2016), Bioorg. Med. Chem. Lett., 26, 1245-1248.
Organisms: Homo sapiens
Substrates and products: oleoyl-CoA + 1,2-dioleoyl-sn-glycerol -> CoA + trioleoylglycerol
Inhibitors (-): (2S)-1-(3-[[(2S)-1-ethoxy-4-phenylbutan-2-yl]sulfamoyl]anilino)-4-methyl-1-oxopentan-2-yl 2,2-dimethylpropanoate; (2S)-1-[(1-[[(1S)-1-(3-cyclopropyl-1,2,4-oxadiazol-5-yl)-3-phenylpropyl]carbamoyl]cyclopentyl)amino]-4-methyl-1-oxopentan-2-yl 2,2-dimethylpropanoate; N-(1-[[5-tert-butyl-1-(4-fluorophenyl)-1H-1,2,4-triazol-3-yl]amino]-2-methyl-1-oxopropan-2-yl)-4-fluorobenzamide; N-[(2S)-1-ethoxy-4-phenylbutan-2-yl]-1-[2-(tricyclo[3.3.1.1~3,7~]decan-2-yl)acetamido]cyclopentane-1-carboxamide; N-[1,5-bis(4-fluorophenyl)-1H-1,2,4-triazol-3-yl]-2-methyl-N~2~-[1-(trifluoromethyl)cyclopropane-1-carbonyl]alaninamide; N-[1-(4-fluoro-2-methylphenyl)-5-(4-fluorophenyl)-1H-1,2,4-triazol-3-yl]-2-methyl-N~2~-[1-(trifluoromethyl)cyclopropane-1-carbonyl]alaninamide; N-[1-(4-fluorophenyl)-5-[2-(4-fluorophenyl)propan-2-yl]-1H-1,2,4-triazol-3-yl]-2-methyl-N~2~-[1-(trifluoromethyl)cyclopropane-1-carbonyl]alaninamide; N-[5-tert-butyl-1-(4-fluorophenyl)-1H-1,2,4-triazol-3-yl]-2-methyl-N~2~-(1-methylcyclopropane-1-carbonyl)alaninamide; N-[5-tert-butyl-1-(4-fluorophenyl)-1H-1,2,4-triazol-3-yl]-2-methyl-N~2~-[1-(trifluoromethyl)cyclopropane-1-carbonyl]alaninamide; tert-butyl (2S)-2-[[1-([(2S)-2-[(2,2-dimethylpropanoyl)oxy]-4-methylpentanoyl]amino)cyclopentane-1-carbonyl]amino]-4-phenylbutanoate
IC50: 0.000007 mM for tert-butyl (2S)-2-[[1-([(2S)-2-[(2,2-dimethylpropanoyl)oxy]-4-methylpentanoyl]amino)cyclopentane-1-carbonyl]amino]-4-phenylbutanoate (at pH 7.5 and 25°C); 0.000011 mM for (2S)-1-[(1-[[(1S)-1-(3-cyclopropyl-1,2,4-oxadiazol-5-yl)-3-phenylpropyl]carbamoyl]cyclopentyl)amino]-4-methyl-1-oxopentan-2-yl 2,2-dimethylpropanoate (at pH 7.5 and 25°C); 0.000027 mM for N-[(2S)-1-ethoxy-4-phenylbutan-2-yl]-1-[2-(tricyclo[3.3.1.1~3,7~]decan-2-yl)acetamido]cyclopentane-1-carboxamide (at pH 7.5 and 25°C); 0.000062 mM for N-[1-(4-fluoro-2-methylphenyl)-5-(4-fluorophenyl)-1H-1,2,4-triazol-3-yl]-2-methyl-N~2~-[1-(trifluoromethyl)cyclopropane-1-carbonyl]alaninamide (at pH 7.5 and 25°C); 0.00076 mM for N-[1,5-bis(4-fluorophenyl)-1H-1,2,4-triazol-3-yl]-2-methyl-N~2~-[1-(trifluoromethyl)cyclopropane-1-carbonyl]alaninamide (at pH 7.5 and 25°C); 0.0014 mM for N-[1-(4-fluorophenyl)-5-[2-(4-fluorophenyl)propan-2-yl]-1H-1,2,4-triazol-3-yl]-2-methyl-N~2~-[1-(trifluoromethyl)cyclopropane-1-carbonyl]alaninamide (at pH 7.5 and 25°C); 0.0035 mM for N-(1-[[5-tert-butyl-1-(4-fluorophenyl)-1H-1,2,4-triazol-3-yl]amino]-2-methyl-1-oxopropan-2-yl)-4-fluorobenzamide (at pH 7.5 and 25°C); 0.0048 mM for N-[5-tert-butyl-1-(4-fluorophenyl)-1H-1,2,4-triazol-3-yl]-2-methyl-N~2~-[1-(trifluoromethyl)cyclopropane-1-carbonyl]alaninamide (at pH 7.5 and 25°C); 0.01 mM for (2S)-1-(3-[[(2S)-1-ethoxy-4-phenylbutan-2-yl]sulfamoyl]anilino)-4-methyl-1-oxopentan-2-yl 2,2-dimethylpropanoate (IC50 less than 0.01 mM, at pH 7.5 and 25°C); 0.01 mM for N-[5-tert-butyl-1-(4-fluorophenyl)-1H-1,2,4-triazol-3-yl]-2-methyl-N~2~-(1-methylcyclopropane-1-carbonyl)alaninamide (IC50 less than 0.01 mM, at pH 7.5 and 25°C)
Localisation: endoplasmic reticulum
Cloning: expressed in Sf9 insect cells
Names used: DGAT1; diacylglycerol acyltransferase 1

Mougenot, P.; Namane, C.; Fett, E.; Goumy, F.; Dadji-Faihun, R.; Langot, G.; Monseau, C.; Onofri, B.; Pacquet, F.; Pascal, C.; Crespin, O.; Ben-Hassine, M.; Ragot, J.L.; Van-Pham, T.; Philippo, C.; Chatelain-Egger, F.; Peron, P.; Le Bail, J.C.; Guillot, E.; Chamiot-Clerc, P.; Chabanaud, M.A.; Pruniaux, M.-P. Synthesis and multiparametric evaluation of thiadiazoles and oxadiazoles as diacylglycerol acyltransferase type 1 inhibitors (2016), Bioorg. Med. Chem. Lett., 26, 25-32.
Organisms: Homo sapiens
Natural substrates and products: octanoyl-CoA + 1,2-di-(cis-9-octadecenoyl)-sn-glycerol -> CoA + 1,2-di-(cis-9-octadecenoyl)-3-octanoyl-sn-glycerol
Inhibitors (-): (trans-4-[4-[(3-benzyl-1,2,4-oxadiazol-5-yl)carbamoyl]phenyl]cyclohexyl)acetic acid; (trans-4-[4-[(5-benzyl-1,2,4-oxadiazol-3-yl)carbamoyl]phenyl]cyclohexyl)acetic acid; (trans-4-[4-[(5-benzyl-1,3,4-thiadiazol-2-yl)carbamoyl]phenyl]cyclohexyl)acetic acid; cis-4-(4-[[5-(cyclopentylamino)-1,3,4-thiadiazol-2-yl]carbamoyl]phenoxy)cyclohexane-1-carboxylic acid; cis-4-([5-[(5-benzyl-1,3,4-thiadiazol-2-yl)carbamoyl]pyridin-2-yl]oxy)cyclohexane-1-carboxylic acid; cis-4-[4-([3-[(3,5-difluorophenyl)methyl]-1,2,4-oxadiazol-5-yl]carbamoyl)phenoxy]cyclohexane-1-carboxylic acid; cis-4-[4-([5-[(3,5-difluorophenyl)methyl]-1,3,4-thiadiazol-2-yl]carbamoyl)phenoxy]cyclohexane-1-carboxylic acid; cis-4-[4-([5-[(cyclopentyloxy)methyl]-1,3,4-thiadiazol-2-yl]carbamoyl)phenoxy]cyclohexane-1-carboxylic acid; cis-4-[4-[(3-benzyl-1,2,4-oxadiazol-5-yl)carbamoyl]phenoxy]cyclohexane-1-carboxylic acid; cis-4-[4-[(5-anilino-1,3,4-thiadiazol-2-yl)carbamoyl]phenoxy]cyclohexane-1-carboxylic acid; cis-4-[4-[(5-benzyl-1,3,4-thiadiazol-2-yl)carbamoyl]phenoxy]cyclohexane-1-carboxylic acid; cis-4-[[5-([5-[(3-chlorophenyl)methyl]-1,3,4-thiadiazol-2-yl]carbamoyl)pyridin-2-yl]oxy]cyclohexane-1-carboxylic acid; N-(5-benzyl-1,3,4-thiadiazol-2-yl)-4-(trans-4-carbamoylcyclohexyl)benzamide; N-(5-benzyl-1,3,4-thiadiazol-2-yl)-4-(trans-4-[[2-(dimethylamino)ethyl]carbamoyl]cyclohexyl)benzamide; N-(5-benzyl-1,3,4-thiadiazol-2-yl)-4-(trans-4-[[2-(morpholin-4-yl)ethyl]carbamoyl]cyclohexyl)benzamide; N-(5-benzyl-1,3,4-thiadiazol-2-yl)-4-[trans-4-[(2,3-dihydroxypropyl)carbamoyl]cyclohexyl]benzamide; N-(5-benzyl-1,3,4-thiadiazol-2-yl)-4-[trans-4-[(2-hydroxy-2-methylpropyl)carbamoyl]cyclohexyl]benzamide; N-(5-benzyl-1,3,4-thiadiazol-2-yl)-4-[trans-4-[(2-methoxyethyl)carbamoyl]cyclohexyl]benzamide; P-7435; pradigastat; trans-4-[4-([5-[(3,5-difluorophenyl)methyl]-1,3,4-thiadiazol-2-yl]carbamoyl)phenoxy]cyclohexane-1-carboxylic acid; trans-4-[4-[(5-benzyl-1,3,4-thiadiazol-2-yl)carbamoyl]phenoxy]cyclohexane-1-carboxylic acid; [trans-4-(4-[[5-(2-cyclopentylethyl)-1,3,4-thiadiazol-2-yl]carbamoyl]phenyl)cyclohexyl]acetic acid; [trans-4-[4-([5-[(3,5-difluorophenyl)methyl]-1,3,4-thiadiazol-2-yl]carbamoyl)phenyl]cyclohexyl]acetic acid; [trans-4-[4-([5-[(4-fluorophenyl)methyl]-1,3,4-oxadiazol-2-yl]carbamoyl)phenyl]cyclohexyl]acetic acid; [trans-4-[4-([5-[(4-fluorophenyl)methyl]-1,3,4-thiadiazol-2-yl]carbamoyl)phenyl]cyclohexyl]acetic acid; [trans-4-[4-([5-[(cyclopentyloxy)methyl]-1,3,4-thiadiazol-2-yl]carbamoyl)phenyl]cyclohexyl]acetic acid; [trans-4-[4-([5-[2-(oxolan-2-yl)ethyl]-1,3,4-thiadiazol-2-yl]carbamoyl)phenyl]cyclohexyl]acetic acid; [trans-4-[4-([5-[2-(oxolan-3-yl)ethyl]-1,3,4-thiadiazol-2-yl]carbamoyl)phenyl]cyclohexyl]acetic acid
IC50: 0.000004 mM for cis-4-[4-[(5-anilino-1,3,4-thiadiazol-2-yl)carbamoyl]phenoxy]cyclohexane-1-carboxylic acid (at pH 7.4 and 37°C); 0.000009 mM for [trans-4-[4-([5-[(3,5-difluorophenyl)methyl]-1,3,4-thiadiazol-2-yl]carbamoyl)phenyl]cyclohexyl]acetic acid (at pH 7.4 and 37°C); 0.000011 mM for cis-4-[4-([5-[(3,5-difluorophenyl)methyl]-1,3,4-thiadiazol-2-yl]carbamoyl)phenoxy]cyclohexane-1-carboxylic acid (at pH 7.4 and 37°C); 0.000012 mM for cis-4-[4-([5-[(cyclopentyloxy)methyl]-1,3,4-thiadiazol-2-yl]carbamoyl)phenoxy]cyclohexane-1-carboxylic acid (at pH 7.4 and 37°C); 0.000016 mM for cis-4-[4-[(5-benzyl-1,3,4-thiadiazol-2-yl)carbamoyl]phenoxy]cyclohexane-1-carboxylic acid (at pH 7.4 and 37°C); 0.000019 mM for [trans-4-(4-[[5-(2-cyclopentylethyl)-1,3,4-thiadiazol-2-yl]carbamoyl]phenyl)cyclohexyl]acetic acid (at pH 7.4 and 37°C); 0.000022 mM for cis-4-(4-[[5-(cyclopentylamino)-1,3,4-thiadiazol-2-yl]carbamoyl]phenoxy)cyclohexane-1-carboxylic acid (at pH 7.4 and 37°C); 0.000036 mM for (trans-4-[4-[(5-benzyl-1,3,4-thiadiazol-2-yl)carbamoyl]phenyl]cyclohexyl)acetic acid (at pH 7.4 and 37°C); 0.000038 mM for [trans-4-[4-([5-[(cyclopentyloxy)methyl]-1,3,4-thiadiazol-2-yl]carbamoyl)phenyl]cyclohexyl]acetic acid (at pH 7.4 and 37°C); 0.000045 mM for cis-4-([5-[(5-benzyl-1,3,4-thiadiazol-2-yl)carbamoyl]pyridin-2-yl]oxy)cyclohexane-1-carboxylic acid (at pH 7.4 and 37°C); 0.000048 mM for N-(5-benzyl-1,3,4-thiadiazol-2-yl)-4-(trans-4-carbamoylcyclohexyl)benzamide (at pH 7.4 and 37°C); 0.000055 mM for cis-4-[[5-([5-[(3-chlorophenyl)methyl]-1,3,4-thiadiazol-2-yl]carbamoyl)pyridin-2-yl]oxy]cyclohexane-1-carboxylic acid (at pH 7.4 and 37°C); 0.000057 mM for cis-4-[4-[(3-benzyl-1,2,4-oxadiazol-5-yl)carbamoyl]phenoxy]cyclohexane-1-carboxylic acid (at pH 7.4 and 37°C); 0.000081 mM for N-(5-benzyl-1,3,4-thiadiazol-2-yl)-4-[trans-4-[(2,3-dihydroxypropyl)carbamoyl]cyclohexyl]benzamide (at pH 7.4 and 37°C); 0.000088 mM for N-(5-benzyl-1,3,4-thiadiazol-2-yl)-4-[trans-4-[(2-methoxyethyl)carbamoyl]cyclohexyl]benzamide (at pH 7.4 and 37°C); 0.000092 mM for N-(5-benzyl-1,3,4-thiadiazol-2-yl)-4-[trans-4-[(2-hydroxy-2-methylpropyl)carbamoyl]cyclohexyl]benzamide (at pH 7.4 and 37°C); 0.00012 mM for cis-4-[4-([3-[(3,5-difluorophenyl)methyl]-1,2,4-oxadiazol-5-yl]carbamoyl)phenoxy]cyclohexane-1-carboxylic acid (at pH 7.4 and 37°C); 0.000122 mM for N-(5-benzyl-1,3,4-thiadiazol-2-yl)-4-(trans-4-[[2-(morpholin-4-yl)ethyl]carbamoyl]cyclohexyl)benzamide (at pH 7.4 and 37°C); 0.000144 mM for [trans-4-[4-([5-[2-(oxolan-2-yl)ethyl]-1,3,4-thiadiazol-2-yl]carbamoyl)phenyl]cyclohexyl]acetic acid (at pH 7.4 and 37°C); 0.00016 mM for trans-4-[4-([5-[(3,5-difluorophenyl)methyl]-1,3,4-thiadiazol-2-yl]carbamoyl)phenoxy]cyclohexane-1-carboxylic acid (at pH 7.4 and 37°C); 0.000233 mM for [trans-4-[4-([5-[2-(oxolan-3-yl)ethyl]-1,3,4-thiadiazol-2-yl]carbamoyl)phenyl]cyclohexyl]acetic acid (at pH 7.4 and 37°C); 0.000253 mM for (trans-4-[4-[(3-benzyl-1,2,4-oxadiazol-5-yl)carbamoyl]phenyl]cyclohexyl)acetic acid (at pH 7.4 and 37°C); 0.000279 mM for N-(5-benzyl-1,3,4-thiadiazol-2-yl)-4-(trans-4-[[2-(dimethylamino)ethyl]carbamoyl]cyclohexyl)benzamide (at pH 7.4 and 37°C); 0.00028 mM for trans-4-[4-[(5-benzyl-1,3,4-thiadiazol-2-yl)carbamoyl]phenoxy]cyclohexane-1-carboxylic acid (at pH 7.4 and 37°C); 0.000286 mM for (trans-4-[4-[(5-benzyl-1,2,4-oxadiazol-3-yl)carbamoyl]phenyl]cyclohexyl)acetic acid (at pH 7.4 and 37°C); 0.0006 mM for [trans-4-[4-([5-[(4-fluorophenyl)methyl]-1,3,4-thiadiazol-2-yl]carbamoyl)phenyl]cyclohexyl]acetic acid (at pH 7.4 and 37°C); 0.00139 mM for [trans-4-[4-([5-[(4-fluorophenyl)methyl]-1,3,4-oxadiazol-2-yl]carbamoyl)phenyl]cyclohexyl]acetic acid (at pH 7.4 and 37°C)
Cloning: expressed in Sf9 insect cells
Names used: DGAT-1; diacylglycerol acyltransferase type 1

Hung, C.H.; Ho, M.Y.; Kanehara, K.; Nakamura, Y. Functional study of diacylglycerol acyltransferase type 2 family in Chlamydomonas reinhardtii (2013), FEBS Lett., 587, 2364-2370.
Organisms: Chlamydomonas reinhardtii
Protein: R9YW17
Natural substrates and products: oleoyl-CoA + 1,2-dioleoyl-sn-glycerol -> CoA + trioleoylglycerol
Cloning: expressed in Saccharomyces cerevisiae strain CWY3626
Names used: DGAT2; DGTT; diacylglycerol acyltransferase type 2

Zhou, X.R.; Shrestha, P.; Yin, F.; Petrie, J.R.; Singh, S.P. AtDGAT2 is a functional acyl-CoA:diacylglycerol acyltransferase and displays different acyl-CoA substrate preferences than AtDGAT1 (2013), FEBS Lett., 587, 2371-2376.
Organisms: Arabidopsis thaliana
Substrates and products: caproyl-CoA + 1,2-dicaproyl-sn-glycerol -> CoA + tricaproylglycerol
Cloning: expressed in Nicotiana benthamiana leaves
Names used: acyl-CoA:diacylglycerol acyltransferase 2; DGAT2

Caldo, K.M.; Greer, M.S.; Chen, G.; Lemieux, M.J.; Weselake, R.J. Purification and properties of recombinant Brassica napus diacylglycerol acyltransferase 1 (2015), FEBS Lett., 589, 773-778.
Organisms: Brassica napus
Protein: DGAT1.b (K9LLA9) (cultivar Jet Neuf)
Substrates and products: alpha-linolenoyl-CoA + 1,2-dioleoyl-sn-glycerol -> CoA + 1,2-dioleoyl-3-linolenoyl-sn-glycerol (100% activity); linoleoyl-CoA + 1,2-dioleoyl-sn-glycerol -> CoA + 1,2-dioleoyl-3-linoleoyl-sn-glycerol; oleoyl-CoA + 1,2-dioleoyl-sn-glycerol -> CoA + 1,2,3-trioleoyl-sn-glycerol (about 85% activity compared to alpha-linolenoyl-CoA); palmitoyl-CoA + 1,2-dioleoyl-sn-glycerol -> CoA + 1,2-dioleoyl-3-palmitoyl-sn-glycerol (about 85% activity compared to alpha-linolenoyl-CoA); stearoyl-CoA + 1,2-dioleoyl-sn-glycerol -> CoA + 1,2-dioleoyl-3-stearoyl-sn-glycerol
Specific activity: 0.00341 µmol/min/mg (crude enzyme, at pH 7.4 and 30°C); 0.026 µmol/min/mg (after 126fold purification, at pH 7.4 and 30°C)
Subunits: homodimer (2 * 58000, SDS-PAGE); homodimer (2 * 64000, calculated from amino acid sequence)
Molecular weight: 58000 Da (2 * 58000, SDS-PAGE); 64000 Da (2 * 64000, calculated from amino acid sequence)
Cloning: expressed in Saccharomyces cerevisiae strain InvSc1
Purification: solubilization in n-dodecyl-beta-D-maltopyranoside, cobalt affinity chromatography, and Superdex 200 gel filtration
Names used: DGAT1; diacylglycerol acyltransferase 1

Jin, H.H.; Jiang, J.G. Phosphatidic acid phosphatase and diacylglycerol acyltransferase: potential targets for metabolic engineering of microorganism oil (2015), J. Agric. Food Chem., 63, 3067-3077.
Organisms: Umbelopsis ramanniana
Natural substrates and products: acyl-CoA + 1,2-diacyl-sn-glycerol -> CoA + triacylglycerol
Localisation: endoplasmic reticulum membrane
Names used: acyl-CoA:diacylglycerol acyltransferase; DGAT2; diacylglycerol acyltransferase

Arroyo-Caro, J.M.; Manas-Fernandez, A.; Alonso, D.L.; Garcia-Maroto, F. Type I diacylglycerol acyltransferase (MtDGAT1) from Macadamia tetraphylla: cloning, characterization, and impact of its heterologous expression on triacylglycerol composition in yeast (2016), J. Agric. Food Chem., 64, 277-285.
Organisms: Macadamia tetraphylla
Protein: A0A0U3E0G8
Natural substrates and products: acyl-CoA + 1,2-diacyl-sn-glycerol -> CoA + triacylglycerol
Substrates and products: the enzyme shows a substrate preference for monounsaturated over polyunsaturated fatty acids
Source tissue: cotyledon; leaf; root; seed; stem
Subunits: x * 61500, calculated from amino acid sequence
Molecular weight: 61500 Da (x * 61500, calculated from amino acid sequence)
Cloning: expressed in Saccharomyces cerevisiae mutant strain H1246
Names used: DGAT1; diacylglycerol acyltransferase 1; type 1 acyl-CoA:diacylglycerol acyltransferase

Cui, Y.; Zheng, G.; Li, X.; Lin, H.; Jiang, P.; Qin, S. Cloning and characterization of a novel diacylglycerol acyltransferase from the diatom Phaeodactylum tricornutum (2013), J. Appl. Phycol., 25, 1509-1512.
Organisms: Phaeodactylum tricornutum
Substrates and products: DGAT3 protein has two catalytic domains: a wax ester synthase-like acyl-CoA acyltransferase domain and a bacteria-specific acyltransferase domain and shows a significant preference to endogenous benzeneacetic acid and octadecenoic acid
Subunits: x * 64500, calculated from amino acid sequence
Molecular weight: 64500 Da (x * 64500, calculated from amino acid sequence)
Cloning: expressed in Saccharomyces cerevisiae H1246 cells
Names used: acyl-CoA:diacylglycerol acyltransferase; DGAT3; diacylglycerol acyltransferase 3

Chungjatupornchai, W.; Watcharawipas, A. Diacylglycerol acyltransferase type 2 cDNA from the oleaginous microalga Neochloris oleoabundans: cloning and functional characterization (2015), J. Appl. Phycol., 27, 1499-1507.
Organisms: Ettlia oleoabundans, Ettlia oleoabundans UTEX 1185
Protein: A0A096XN58 [Ettlia oleoabundans, Ettlia oleoabundans UTEX 1185]
Natural substrates and products: acyl-CoA + 1,2-diacyl-sn-glycerol -> CoA + triacylglycerol [Ettlia oleoabundans, Ettlia oleoabundans UTEX 1185]
Cloning: expressed in Saccharomyces cerevisiae mutant H1246 [Ettlia oleoabundans]
Names used: DGAT type 2 [Ettlia oleoabundans]; DGAT2 [Ettlia oleoabundans]; diacylglycerol acyltransferase [Ettlia oleoabundans]

Jin, Y.; McFie, P.J.; Banman, S.L.; Brandt, C.; Stone, S.J. Diacylglycerol acyltransferase-2 (DGAT2) and monoacylglycerol acyltransferase-2 (MGAT2) interact to promote triacylglycerol synthesis (2014), J. Biol. Chem., 289, 28237-28248.
Organisms: Homo sapiens
Natural substrates and products: acyl-CoA + 1,2-diacyl-sn-glycerol -> CoA + triacylglycerol
Substrates and products: the enzyme interacts with monoacylglycerol acyltransferase-2
Function: physiological function (the enzyme interacts with lipid droplets presumably to catalyze localized triacylglycerol synthesis for lipid droplet expansion)
Localisation: endoplasmic reticulum; lipid droplet
Subunits: homodimer (2 * 42000, SDS-PAGE)
Molecular weight: 42000 Da (2 * 42000, SDS-PAGE); 90000 Da (gel filtration, the enzyme is part of large 650000 Da protein complex)
Cloning: expressed in HEK-293T cells, RH-7777 cells, and COS-7 cells
Names used: acyl CoA:1,2-diacylglycerol acyltransferase; DGAT2; diacylglycerol acyltransferase-2

Pan, X.; Chen, G.; Kazachkov, M.; Greer, M.S.; Caldo, K.M.; Zou, J.; Weselake, R.J. In vivo and in vitro evidence for biochemical coupling of reactions catalyzed by lysophosphatidylcholine acyltransferase and diacylglycerol acyltransferase (2015), J. Biol. Chem., 290, 18068-18078.
Organisms: Linum usitatissimum
Substrates and products: co-expressing flax diacylglycerol acyltransferase1-1 (DGAT1-1) and acyl-CoA:lysophosphatidylcholine acyltransferase1 (LPCAT1) in a yeast quintuple mutant significantly increases 18-carbon polyunsaturated fatty acids in triacylglycerol with a concomitant decrease of 18-carbon polyunsaturated fatty acids in phospholipid. The specific activity of overall LPCAT1 and DGAT1-1 coupling process exhibited a preference for transferring 14C-labeled linoleoyl or linolenoyl than oleoyl moieties from the sn-2 position of phosphatidylcholine to triacylglycerol; oleoyl-CoA + 1,2-dioleoyl-sn-glycerol -> CoA + trioleoylglycerol
Cloning: expressed in Saccharomyces cerevisiae mutant H1246
Names used: DGAT; diacylglycerol acyltransferase

Zhang, C.; Iskandarov, U.; Klotz, E.T.; Stevens, R.L.; Cahoon, R.E.; Nazarenus, T.J.; Pereira, S.L.; Cahoon, E.B. A thraustochytrid diacylglycerol acyltransferase 2 with broad substrate specificity strongly increases oleic acid content in engineered Arabidopsis thaliana seeds (2013), J. Exp. Bot., 64, 3189-3200.
Organisms: Thraustochytrium aureum, Thraustochytrium aureum ATCC 34304
Protein: DGAT2 (R9QY77) [Thraustochytrium aureum, Thraustochytrium aureum ATCC 34304]
Substrates and products: the enzyme uses oleic, palmitic, stearic, and linoleic acid with different activities [Thraustochytrium aureum, Thraustochytrium aureum ATCC 34304]
Cloning: expressed in Arabidopsis thaliana and Saccharomyces cerevisiae H1246 triacylglycerol-deficient mutant [Thraustochytrium aureum]
Names used: DGAT2 [Thraustochytrium aureum]; diacylglycerol acyltransferase 2 [Thraustochytrium aureum]

Li, M.; Zhao, M.; Wu, H.; Wu, W.; Xu, Y. Cloning, characterization and functional analysis of two type 1 diacylglycerol acyltransferases (DGAT1s) from Tetraena mongolica (2013), J. Integr. Plant Biol., 55, 490-503.
Organisms: Tetraena mongolica
Protein: DGAT1b (M4SZU3)
Natural substrates and products: acyl-CoA + 1,2-diacyl-sn-glycerol -> CoA + triacylglycerol
Expression: up-regulated (enzyme expression is significantly increased by 800 mM NaCl, 20% (w/v) polyethylene glycol, and 15% (w/v) sucrose treatments)
Source tissue: leaf; root (highest expression of isoform DGAT1b); stem (highest expression of isoform DGAT1a)
Subunits: x * 56800, isoform DGAT1b, calculated from amino acid sequence; x * 57100, isoform DGAT1a, calculated from amino acid sequence
Molecular weight: 56800 Da (x * 56800, isoform DGAT1b, calculated from amino acid sequence); 57100 Da (x * 57100, isoform DGAT1a, calculated from amino acid sequence)
pI: 9 (isoform DGAT1a, calculated from amino acid sequence); 9.2 (isoform DGAT1b, calculated from amino acid sequence)
Cloning: expressed in Saccharomyces cerevisiae mutant H1246 and in soybean hairy roots
Names used: DGAT1; type 1 acyl-CoA: diacylglycerol acyltransferase; type 1 diacylglycerol acyltransferase

Ahmad, I.; Sharma, A.K.; Daniell, H.; Kumar, S. Altered lipid composition and enhanced lipid production in green microalga by introduction of Brassica diacylglycerol acyltransferase 2 (2015), Plant Biotechnol. J., 13, 540-550.
Organisms: Brassica napus
Protein: DGAT2 (Q9XGV4)
Natural substrates and products: acyl-CoA + 1,2-diacyl-sn-glycerol -> CoA + triacylglycerol
Function: metabolism (the enzyme is responsible for neutral lipid biosynthesis)
Cloning: expressed in Chlamydomonas reinhardtii strain CC-125
Names used: DGAT2; diacylglycerol acyltransferase

Seo, J.H.; Kim, M.O.; Han, A.R.; Kwon, E.B.; Kang, M.J.; Cho, S.; Moon, D.O.; Noh, J.R.; Lee, C.H.; Kim, Y.S.; Lee, H.S. Oleanane-type triterpenoids of Aceriphyllum rossii and their diacylglycerol acyltransferase-inhibitory activity (2015), Planta Med., 81, 228-234.
Organisms: Homo sapiens
Natural substrates and products: acyl-CoA + 1,2-diacyl-sn-glycerol -> CoA + triacylglycerol
Inhibitors (-): 3-oxoolean-12-en-27-oic acid (the compound exhibits strong inhibition efficacy towards diacylglycerol acyltransferases 1 and 2, and acts competitively against oleoyl-CoA in vitro); 3alpha-hydroxyolean-12-en-27-oic acid; 3beta-hydroxyolean-12-en-27-oic acid; aceriphyllic acid A (the compound exhibits strong inhibition efficacy towards diacylglycerol acyltransferases 1 and 2, and acts competitively against oleoyl-CoA in vitro); gypsogenic acid; oleanolic acid
Source tissue: Hep-G2 cell; HuTu-80 cell
Names used: DGAT1 (isoform); DGAT2 (isoform); diacylglycerol acyltransferase

Kaylor, J.J.; Radu, R.A.; Bischoff, N.; Makshanoff, J.; Hu, J.; Lloyd, M.; Eddington, S.; Bianconi, T.; Bok, D.; Travis, G.H. Diacylglycerol O-acyltransferase type-1 synthesizes retinyl esters in the retina and retinal pigment epithelium (2015), PLoS ONE, 10, e0125921.
Organisms: Mus musculus
Substrates and products: palmitoyl-CoA + 11-cis-retinol -> ?; palmitoyl-CoA + 13-cis-retinol -> ?; palmitoyl-CoA + all-trans-retinol -> ?
KM: 0.0085 mM for 11-cis-retinol (at pH 8.0 and 37°C); 0.0099 mM for all-trans-retinol (at pH 8.0 and 37°C); 0.0188 mM for 13-cis-retinol (at pH 8.0 and 37°C)
Function: malfunction (enzyme-deficient mice show no effect on retinal anatomy or the ultrastructure of photoreceptor outer-segments. Enzyme loss affects retinyl-ester synthesis and total acyl-coenzyme A:retinol acyl-transferase activityin the eye)
Source tissue: Mueller glial cell; retina; retinal pigment epithelium cell; RPE cell
Subunits: x * 45000, SDS-PAGE
Molecular weight: 45000 Da (x * 45000, SDS-PAGE)
Cloning: expressed in HEK-293 cells
Names used: DGAT1; diacylglycerol O-acyltransferase type-1; diacylglycerol O-acyltransferase-1

Peng, Z.; Li, L.; Yang, L.; Zhang, B.; Chen, G.; Bi, Y. Overexpression of peanut diacylglycerol acyltransferase 2 in Escherichia coli (2013), PLoS ONE, 8, e61363.
Organisms: Arachis hypogaea
Protein: DGAT2a (G3GD57), DGAT2b (G3GD58) (DGAT2a (G3GD57): cultivar Luhua 14; DGAT2b (G3GD58): cultivar Luhua 14)
Natural substrates and products: acyl-CoA + 1,2-diacyl-sn-glycerol -> CoA + triacylglycerol
Localisation: cytoplasm
Subunits: x * 64500, GST fusion proteins, SDS-PAGE
Molecular weight: 64500 Da (x * 64500, GST fusion proteins, SDS-PAGE)
Cloning: expressed in Escherichia coli Rosetta (DE3) cells
Names used: DGAT2A (isoform); DGAT2b (isoform); diacylglycerol acyltransferase 2; type 2 DGAT

Ayme, L.; Baud, S.; Dubreucq, B.; Joffre, F.; Chardot, T. Function and localization of the Arabidopsis thaliana diacylglycerol acyltransferase DGAT2 expressed in yeast (2014), PLoS ONE, 9, e92237.
Organisms: Arabidopsis thaliana
Substrates and products: palmitoleoyl-CoA + 1,2-dipalmitoleoyl-sn-glycerol -> CoA + tripalmitoleoylglycerol (preferred substrate for isoform DGAT2); palmitoyl-CoA + 1,2-dipalmitoyl-sn-glycerol -> CoA + tripalmitoylglycerol (preferred substrate for isoform DGAT1)
Localisation: lipid droplet
Cloning: isoform DGAT2 is expressed in Saccharomyces cerevisiae mutant strain H1246
Names used: acyl-CoA: diacylglycerol acyltransferase; DGAT1 (isoform); DGAT2 (isoform); diacylglycerol acyltransferase

Dey, P.; Chakraborty, M.; Kamdar, M.R.; Maiti, M.K. Functional characterization of two structurally novel diacylglycerol acyltransferase2 isozymes responsible for the enhanced production of stearate-rich storage lipid in Candida tropicalis SY005 (2014), PLoS ONE, 9, e94472.
Organisms: Candida tropicalis, Candida tropicalis SY005
Protein: A0A023PJY4, A0A023PKP7 [Candida tropicalis, Candida tropicalis SY005]
Natural substrates and products: acyl-CoA + 1,2-diacyl-sn-glycerol -> CoA + triacylglycerol (isoform DGAT2b is catalytically more active than DGAt2a) [Candida tropicalis, Candida tropicalis SY005]
Subunits: x * 63000, calculated from amino acid sequence [Candida tropicalis]
Molecular weight: 63000 Da (x * 63000, calculated from amino acid sequence) [Candida tropicalis]
Cloning: expressed in Saccharomyces cerevisiae strain H1246 [Candida tropicalis]
Names used: acyl-CoA:diacylglycerol acyltransferase [Candida tropicalis]; DGAT2A (isoform) [Candida tropicalis]; DGAT2b (isoform) [Candida tropicalis]; diacylglycerol acyltransferase2 [Candida tropicalis]

Wang, Z.; Zhang, H.; Zhao, L.; Song, Y. Identification and characterization of diacylglycerol acyltransferase in oleaginous yeast Rhodosporidium toruloides (2016), Am. J. Biochem. Biotechnol., 12, 230-240 .
Organisms: Rhodotorula toruloides, Rhodotorula toruloides CGMCC 2.1389
Protein: A0A2Z6EYT1, A0A511K7D9 [Rhodotorula toruloides, Rhodotorula toruloides CGMCC 2.1389]
Natural substrates and products: acyl-CoA + 1,2-diacyl-sn-glycerol -> CoA + 1,2,3-triacylglycerol [Rhodotorula toruloides, Rhodotorula toruloides CGMCC 2.1389]
Substrates and products: acyl-CoA + 1,2-diacyl-sn-glycerol -> CoA + 1,2,3-triacylglycerol (isozyme RtDGATb prefers unsaturated fatty acids over saturated fatty acids, but not C18:3) [Rhodotorula toruloides, Rhodotorula toruloides CGMCC 2.1389]; acyl-CoA + 1,2-diacyl-sn-glycerol -> CoA + 1,2,3-triacylglycerol (RtDGATa has obvious preference for monounsaturated fatty acids. RtDGATa is active with C16:1 and C18:1 and shows poor activity for C16:0, C18:0, C18:2 and C18:3) [Rhodotorula toruloides, Rhodotorula toruloides CGMCC 2.1389]; isozyme substrate specificities, overview [Rhodotorula toruloides, Rhodotorula toruloides CGMCC 2.1389]; oleoyl-CoA + 1,2-diacyl-sn-glycerol -> CoA + 1,2-diacyl-3-oleoylglycerol [Rhodotorula toruloides, Rhodotorula toruloides CGMCC 2.1389]; oleoyl-CoA + 1,2-diacyl-sn-glycerol -> CoA + 1,2-diacyl-3-oleoylglycerol (low activity) [Rhodotorula toruloides, Rhodotorula toruloides CGMCC 2.1389]; palmitoleoyl-CoA + 1,2-diacyl-sn-glycerol -> CoA + 1,2-diacyl-3-palmitoleoylglycerol (best substrate) [Rhodotorula toruloides, Rhodotorula toruloides CGMCC 2.1389]; palmitoleoyl-CoA + 1,2-diacyl-sn-glycerol -> CoA + 1,2-diacyl-3-palmitoleoylglycerol (low activity) [Rhodotorula toruloides, Rhodotorula toruloides CGMCC 2.1389]; palmitoyl-CoA + 1,2-diacyl-sn-glycerol -> CoA + 1,2-diacyl-3-palmitoylglycerol (high activity) [Rhodotorula toruloides]; stearoyl-CoA + 1,2-diacyl-sn-glycerol -> CoA + 1,2-diacyl-3-stearoylglycerol (high activity) [Rhodotorula toruloides]
Function: evolution (the genome of oleaginous yeast Rhodosporidium toruloides contains two putative DGAT genes, RtDGATa and RtDGATb, which share little conserved amino acid coding sequence with each other. Phylogeny tree analysis shows that RtDGATa belongs to DGAT1 family and RtDGATb belongs to DGAT2 family) [Rhodotorula toruloides]; physiological function (the expression of isozyme RtDGATa shows non-involvement in triacylglycerol (TAG) accumulation according to its mRNA expression level in Rhodosporidium toruloides) [Rhodotorula toruloides]; physiological function (the expression pattern of isozyme RtDGATb is related to the process of fatty acid biosynthesis, suggesting that RtDGATb plays an important role in lipid accumulation in Rhodosporidium toruloides) [Rhodotorula toruloides]
Localisation: membrane [Rhodotorula toruloides]
Cloning: RtDGATa, sequence comparisons and phylogenetic analysis, recombinant expression of isozyme RtDGATa in Saccharomyces cerevisiae TAG-deficient quadruple mutant strain H1246, subcloning in Escherichia coli Top10 cells. The expression of RtDGATa does not alter the TAG content in Saccharomyces cerevisiae strain H1246 [Rhodotorula toruloides]; RtDGATb, sequence comparisons and phylogenetic analysis, recombinant expression of isozyme RtDGATb in Saccharomyces cerevisiae TAG-deficient quadruple mutant strain H1246, subcloning in Escherichia coli Top10 cells. The expression of RtDGATb completely resumes TAG biosynthesis in Saccharomyces cerevisiae strain H1246 [Rhodotorula toruloides]
Names used: DGA1 [Rhodotorula toruloides]; DGA2 [Rhodotorula toruloides]; DGAT [Rhodotorula toruloides]; diacylglycerol acyltransferase [Rhodotorula toruloides]; RtDGATa [Rhodotorula toruloides]; RtDGATb [Rhodotorula toruloides]